solute carrier family 24 (sodium/potassium/calcium exchanger), member 6
KEGG ortholog K13754
Symbol: SLC24A6, NCKX6

[Functional classification]
  KEGG Orthology (KO) > Brite Hierarchies > Protein families: signaling and cellular processes > Transporters
  Transporters > Solute carrier family (SLC) > SLC24: Na+/(Ca2+-K+) exchanger

[Genes in model organisms]
  Homo sapiens (human): SLC8B1
  Mus musculus (house mouse): Slc8b1
  Drosophila melanogaster (fruit fly): CG12376, CG13223, 2R:complement(<8710398..>8712913) CG14743, CG14744, CG5348
  Caenorhabditis elegans (nematode): ncx-7, ncx-6
  Saccharomyces cerevisiae (budding yeast): YCX1
  Arabidopsis thaliana (thale cress): CAX11, CCX4, CAX9, AT5G17850, CAX7
  Rattus norvegicus (rat): Slc8b1
  Danio rerio (zebrafish): slc8b1
  Schizosaccharomyces pombe (fission yeast): SPOM_SPAC3A12.06C
  Oryza sativa japonica (Japanese rice): 4331825, 4333615, 4348706, 4352835

[Cross-references]
  GO: 0008273
  TC: 2.A.19.4.4

[References]
  Lytton J. Na+/Ca2+ exchangers: three mammalian gene families control Ca2+ transport. Biochem J 406:365-82 (2007) doi:10.1042/BJ20070619
  Palty R et al. NCLX is an essential component of mitochondrial Na+/Ca2+ exchange. Proc Natl Acad Sci U S A 107:436-41 (2010) doi:10.1073/pnas.0908099107
